Nafoxidine
Rattus norvegicus, Comparative Toxicogenomics Database, MeSH D009256

Nafoxidine binds to protein:
- Ar (PMID 14565775)

Interactions in context:
- Nafoxidine inhibits the reaction [16 alpha-iodoestradiol binds to ESR2 protein] (PMID 9048584)
